SAT1 (spermidine/spermine N1-acetyltransferase 1)
Signalling relations curated in SPIKE. Organism: Homo sapiens.

- Interacts with: PTN (IP) [PMID 16169070, 16713569]; GDF9 (IP) [PMID 16169070]; HOXB9 (IP) [PMID 16189514]; NMRK2 (IP) [PMID 16169070]; HOXB6 (IP) [PMID 16189514]; B4GALT3 (IP) [PMID 16169070]; MED31 (IP) [PMID 16169070]; UNC119 (IP) [PMID 16169070]; LRIF1 (Y2H) [PMID 16169070]; CRMP1 (IP) [PMID 16169070]; SETDB1 (IP) [PMID 16169070]; RIF1 (Y2H) [PMID 17145710]; ABCB8 (IP) [PMID 16169070]; CCDC90B (Y2H) [PMID 16169070]; DNPEP (IP) [PMID 16189514]; SARAF (Y2H) [PMID 16169070, 17145710]; TACO1 (Y2H) [PMID 16189514, 17145710]; KAT5 (IP) [PMID 16169070]; RPLP1 (IP) [PMID 16169070]; GBP2 (IP) [PMID 16169070]; TUBB4B (Y2H) [PMID 16169070]; TCF25 (Y2H) [PMID 16189514, 17145710]; FAM86C1P (Y2H) [PMID 16189514, 17145710]; CEP126 (Y2H) [PMID 16169070, 17145710]; LNX1 (IP) [PMID 16189514, 16713569]
- Interacts with: KAT7 (IP) [PMID 16169070]; HSPE1 (IP) [PMID 16169070]; FUNDC2 (IP) [PMID 16169070]; LUC7L2 (IP) [PMID 16169070]; INO80C (IP) [PMID 16169070]; NIF3L1 (Y2H) [PMID 19060904]; EVA1A (Y2H) [PMID 16169070, 17145710]; EEF1G (IP) [PMID 16169070]; ERG28 (IP) [PMID 16169070]; APLP1 (IP) [PMID 16169070]; CHD3 (IP) [PMID 16169070]; RRP1 (Y2H) [PMID 16169070]; RBM17 (IP) [PMID 16189514]; FTSJ3 (IP) [PMID 16189514]; ZHX1 (IP) [PMID 16169070, 16713569]; UTP14A (IP) [PMID 16169070]; DGKE (Y2H) [PMID 16169070]; GBP7 (Y2H) [PMID 16169070]; EPHB6 (IP) [PMID 16169070]; TUBB2A (IP) [PMID 16169070]; COPS6 (IP) [PMID 16169070]; KCNA4 (IP) [PMID 16169070]; TLE1 (IP) [PMID 16169070]; SAT2 (IP) [PMID 16189514]; TP53 (IP) [PMID 16169070, 16713569]
- Interacts with: SEPHS1 (IP) [PMID 16169070]; DNLZ (Y2H) [PMID 16169070]; TSC22D4 (IP) [PMID 16189514, 16713569]; DGKZ (IP) [PMID 16169070]; SAT1 (Y2H) [PMID 16189514]; SAT1 (Y2H) [PMID 16189514]